# growth hormone
KEGG ortholog K05438
Symbol: GH

## Pathways
  Cytokine-cytokine receptor interaction (map04060)
  Neuroactive ligand-receptor interaction (map04080)
  Hormone signaling (map04081)
  PI3K-Akt signaling pathway (map04151)
  JAK-STAT signaling pathway (map04630)
  map04900 (map04900)
  Growth hormone synthesis, secretion and action (map04935)

## Diseases
  Growth hormone deficiency (H00254)
  Isolated growth hormone deficiency (H02035)
  Kowarski syndrome (H02039)

## Functional classification
  KEGG Orthology (KO) > Brite Hierarchies > Protein families: signaling and cellular processes > Cytokines and neuropeptides
  Cytokines and neuropeptides > Cytokines > CSF and other factors

## Genes in model organisms
  Homo sapiens (human): CSH1, CSH2, CSHL1, GH1, GH2
  Mus musculus (house mouse): Gh
  Rattus norvegicus (rat): Gh1
  Danio rerio (zebrafish): gh1, smtla

## References
  Clayton PE et al. Growth hormone, the insulin-like growth factor axis, insulin and cancer risk. Nat Rev Endocrinol 7:11-24 (2011) doi:10.1038/nrendo.2010.171
  Cooke NE et al. Two distinct species of human growth hormone-variant mRNA in the human placenta predict the expression of novel growth hormone proteins. J Biol Chem 263:9001-6 (1988) PMID:3379057
